Pigg (MGI:MGI:3576484)
GO-CAM causal activity model. Organism: Mus musculus.

Annotated activities:
- Pigg has mannose-ethanolamine phosphotransferase activity [PMID 15632136]
- Pigg acts causally upstream of or within GPI anchor biosynthetic process [PMID 15632136]
Other statements:
- Pigg (located in endoplasmic reticulum) [PMID 15632136]